EC 2.4.1.320, 1,4-?-mannosyl-N-acetylglucosamine phosphorylase (SABIO-RK enzyme)
Other names: 4-O-?-D-mannopyranosyl-N-acetyl-D-glucosamine:phosphate ?-D-mannosyltransferase
Class: Transferases > Glycosyltransferases > Hexosyltransferases

Reactions measured:
- N-Acetyl-D-glucosamine + alpha-D-Mannose 1-phosphate <-> Phosphate + 4-O-beta-D-Mannopyranosyl-N-acetyl-D-glucosamine
- alpha-D-Mannose 1-phosphate + N,N'-Diacetylchitobiose <-> Phosphate + beta-1,4-D-Mannopyranosyl-beta-1,4-N-acetyl-D-glucosaminyl-beta-1,4-N-acetyl-D-glucosamine
- Glucose + alpha-D-Mannose 1-phosphate <-> Phosphate + D-Glucosyl-D-mannose
- alpha-D-Mannose 1-phosphate + D-Mannose <-> Phosphate + Mannobiose